Lo2005 - Stochastic Modeling of Blood Coagulation Initiation (BioModels MODEL1805160001)

Organism: Homo sapiens
Publication: PMID 16432310
Annotated as: KEGG hsa04610, Reactome R-HSA-109582, GO:0007596

Simulation results using a stochastic approach to Hockin et al. (2002) mathematical model of the blood coagulation cascade that had been previously simulated using a deterministic method.

Compartments: compartment (size 1)

Species
- TF: initial 5; UniProt P13726 F3; KEGG K03901
- TF-VII: symbol TF_VII; initial 0; UniProt P13726 F3; UniProt P08709 F7
- VII: initial 1e-08; KEGG K01320; UniProt P08709 F7
- TF-VIIa: symbol TF_VIIa; initial 0; UniProt P08709 F7; UniProt P13726 F3
- VIIa: initial 1e-10; UniProt P08709 F7; KEGG K01320
- Xa: initial 0; KEGG K01314; UniProt P00742 F10
- IIa: initial 0; KEGG K01313; UniProt P00734 F2
- TF-VIIa-X: symbol TF_VIIa_X; initial 0; UniProt P00742 F10; UniProt P08709 F7; UniProt P13726 F3
- X: initial 1.6e-07; KEGG K01314; UniProt P00742 F10
- TF-VIIa-Xa: symbol TF_VIIa_Xa; initial 0; UniProt P00742 F10; UniProt P13726 F3; UniProt P08709 F7
- IX: initial 9e-08; UniProt P00740 F9; KEGG K01321
- TF-VIIa-IX: symbol TF_VIIa_IX; initial 0; UniProt P00740 F9; UniProt P13726 F3; UniProt P08709 F7
- IXa: initial 0; UniProt P00740 F9; KEGG K01321
- II: initial 1.4e-06; KEGG K01313; UniProt P00734 F2
- VIII: initial 7e-10; KEGG K03899; UniProt P00451 F8
- VIIIa: initial 0; UniProt P00451 F8; KEGG K03899
- IXa-VIIIa: symbol IXa_VIIIa; initial 0; UniProt P00451 F8; UniProt P00740 F9
- IXa-VIIIa-X: symbol IXa_VIIIa_X; initial 0; UniProt P00451 F8; UniProt P00740 F9; UniProt P00742 F10
- VIIIa_1-L: symbol VIIIa_1_L; initial 0; UniProt P00451 F8
- VIIIa_2: initial 0; UniProt P00451 F8
- V: initial 2e-08; KEGG K03902; UniProt P12259 F5
- Va: initial 0; KEGG K03902; UniProt P12259 F5
- Xa-Va: symbol Xa_Va; initial 0; UniProt P12259 F5; UniProt P00742 F10
- Xa-Va-II: symbol Xa_Va_II; initial 0; UniProt P12259 F5; UniProt P00734 F2; UniProt P00742 F10
- mIIa: initial 0; UniProt P00734 F2
- TFPI: initial 2.5e-09; KEGG K03909; UniProt P10646 TFPI
- Xa-TFPI: symbol Xa_TFPI; initial 0; UniProt P10646 TFPI; UniProt P00742 F10
- TF-VIIa-Xa-TFPI: symbol TF_VIIa_Xa_TFPI; initial 0; UniProt P00742 F10; UniProt P13726 F3; UniProt P10646 TFPI; UniProt P08709 F7
- ATIII: initial 3.4e-06; UniProt P01008 SERPINC1; KEGG K03911
- Xa-ATIII: symbol Xa_ATIII; initial 0; UniProt P00742 F10; UniProt P01008 SERPINC1
- mIIa-ATIII: symbol mIIa_ATIII; initial 0; UniProt P00734 F2; UniProt P01008 SERPINC1
- IXa-ATIII: symbol IXa_ATIII; initial 0; UniProt P00740 F9; UniProt P01008 SERPINC1
- IIa-ATIII: symbol IIa_ATIII; initial 0; UniProt P01008 SERPINC1; UniProt P00734 F2
- TF-VIIa-ATIII: symbol TF_VIIa_ATIII; initial 0; UniProt P13726 F3; UniProt P01008 SERPINC1; UniProt P08709 F7

Reactions
1. R01_forward: TF + VII => TF-VII
   rate = R01_k1 * TF * VII / compartment
2. R02_forward: TF + VIIa => TF-VIIa
   rate = R02_k1 * TF * VIIa / compartment
3. R03: TF-VIIa + VII => TF-VIIa + VIIa
   rate = R03_k1 * TF_VIIa * VII / compartment
4. R04: Xa + VII => Xa + VIIa
   rate = R04_k1 * Xa * VII / compartment
5. R05: IIa + VII => Xa + VIIa
   rate = R05_k1 * IIa * VII / compartment
6. R06a_forward: TF-VIIa + X => TF-VIIa-X
   rate = R06_k1 * TF_VIIa * X / compartment
7. R06b: TF-VIIa-X => TF-VIIa-Xa
   rate = R06_kcat * TF_VIIa_X
8. R07_forward: TF-VIIa + Xa => TF-VIIa-Xa
   rate = R07_k1 * TF_VIIa * Xa / compartment
9. R08a_forward: TF-VIIa + IX => TF-VIIa-IX
   rate = R08_k1 * TF_VIIa * IX / compartment
10. R08b: TF-VIIa-IX => TF-VIIa + IXa
   rate = R08_kcat * TF_VIIa_IX
11. R09: II + Xa => IIa + Xa
   rate = R09_k1 * II * Xa / compartment
12. R10: IIa + VIII => IIa + VIIIa
   rate = R10_k1 * IIa * VIII / compartment
13. R11_forward: VIIIa + IXa => IXa-VIIIa
   rate = R11_k1 * VIIIa * IXa / compartment
14. R12a_forward: IXa-VIIIa + X => IXa-VIIIa-X
   rate = R12_k1 * IXa_VIIIa * X / compartment
15. R12b: IXa-VIIIa-X => IXa-VIIIa + Xa
   rate = R12_kcat * IXa_VIIIa_X
16. R13_forward: VIIIa => VIIIa_1-L + VIIIa_2
   rate = R13_k1 * VIIIa
17. R14: IXa-VIIIa-X => VIIIa_1-L + VIIIa_2 + X + IXa
   rate = R14_k1 * IXa_VIIIa_X
18. R15: IXa-VIIIa => VIIIa_1-L + VIIIa_2 + IXa
   rate = R15_k1 * IXa_VIIIa
19. R16: IIa + V => IIa + Va
   rate = R16_k1 * IIa * V / compartment
20. R17_forward: Xa + Va => Xa-Va
   rate = R17_k1 * Xa * Va / compartment
21. R18a_forward: Xa-Va + II => Xa-Va-II
   rate = R18_k1 * Xa_Va * II / compartment
22. R18b: Xa-Va-II => Xa-Va + mIIa
   rate = R18_kcat * Xa_Va_II
23. R19: Xa-Va + mIIa => Xa-Va + IIa
   rate = R19_k1 * Xa_Va * mIIa / compartment
24. R20_forward: Xa + TFPI => Xa-TFPI
   rate = R20_k1 * Xa * TFPI / compartment
25. R21_forward: TF-VIIa-Xa + TFPI => TF-VIIa-Xa-TFPI
   rate = R21_k1 * TF_VIIa_Xa * TFPI / compartment
26. R22: TF-VIIa + Xa-TFPI => TF-VIIa-Xa-TFPI
   rate = R22_k1 * TF_VIIa * Xa_TFPI / compartment
27. R23: Xa + ATIII => Xa-ATIII
   rate = R23_k1 * Xa * ATIII / compartment
28. R24: mIIa + ATIII => mIIa-ATIII
   rate = R24_k1 * mIIa * ATIII / compartment
29. R25: IXa + ATIII => IXa-ATIII
   rate = R25_k1 * IXa * ATIII / compartment
30. R26: IIa + ATIII => IIa-ATIII
   rate = R26_k1 * IIa * ATIII / compartment
31. R27: TF-VIIa + ATIII => TF-VIIa-ATIII
   rate = R27_k1 * TF_VIIa * ATIII / compartment
32. R01_reverse: TF-VII => TF + VII
   rate = R01_k_1 * TF_VII
33. R02_reverse: TF-VIIa => TF + VIIa
   rate = R02_k_1 * TF_VIIa
34. R06a_reverse: TF-VIIa-X => TF-VIIa + X
   rate = R06_k_1 * TF_VIIa_X
35. R07_reverse: TF-VIIa-Xa => TF-VIIa + Xa
   rate = R07_k_1 * TF_VIIa_Xa
36. R08a_reverse: TF-VIIa-IX => TF-VIIa + IX
   rate = R08_k_1 * TF_VIIa_IX
37. R11_reverse: IXa-VIIIa => VIIIa + IXa
   rate = R11_k_1 * IXa_VIIIa
38. R12a_reverse: IXa-VIIIa-X => IXa-VIIIa + X
   rate = R12_k_1 * IXa_VIIIa_X
39. R13_reverse: VIIIa_1-L + VIIIa_2 => VIIIa
   rate = R13_k_1 * VIIIa_1_L * VIIIa_2 / compartment
40. R17_reverse: Xa-Va => Xa + Va
   rate = R17_k_1 * Xa_Va
41. R18a_reverse: Xa-Va-II => Xa-Va + II
   rate = R18_k_1 * Xa_Va_II
42. R20_reverse: Xa-TFPI => Xa + TFPI
   rate = R20_k_1 * Xa_TFPI
43. R21_reverse: TF-VIIa-Xa-TFPI => TF-VIIa-Xa + TFPI
   rate = R21_k_1 * TF_VIIa_Xa_TFPI

Rules and equations
- IIa_1_2mIIa = IIa / compartment + 1.2 * mIIa / compartment

Parameters
R01_k1 = 3.2e+06; R01_k_1 = 0.0031; R02_k1 = 2.3e+07; R02_k_1 = 0.0031; R03_k1 = 440000; R04_k1 = 1.3e+07; R05_k1 = 23000; R06_k1 = 2.5e+07; R06_k_1 = 1.05; R06_kcat = 6; R07_k1 = 2.2e+07; R07_k_1 = 19
R08_k1 = 1e+07; R08_k_1 = 2.4; R08_kcat = 1.8; R09_k1 = 7500; R10_k1 = 2e+07; R11_k1 = 1e+07; R11_k_1 = 0.005; R12_k1 = 1e+08; R12_k_1 = 0.001; R12_kcat = 8.2; R13_k1 = 0.006; R13_k_1 = 22000
R14_k1 = 0.001; R15_k1 = 0.001; R16_k1 = 2e+07; R17_k1 = 4e+08; R17_k_1 = 0.2; R18_k1 = 1e+08; R18_k_1 = 103; R18_kcat = 63.5; R19_k1 = 1.5e+07; R20_k1 = 900000; R20_k_1 = 0.00036; R21_k1 = 3.2e+08
R21_k_1 = 0.00011; R22_k1 = 5e+07; R23_k1 = 1500; R24_k1 = 7100; R25_k1 = 490; R26_k1 = 7100; R27_k1 = 230; Fold_dilution = 1; Dummy_Variable = 0; Volume = 1

Initial assignments
- compartment = Volume
- VII = 1e-08 / Fold_dilution * compartment
- VIIa = 1e-10 / Fold_dilution * compartment
- X = 1.6e-07 / Fold_dilution * compartment
- IX = 9e-08 / Fold_dilution * compartment
- II = 1.4e-06 / Fold_dilution * compartment
- VIII = 7e-10 / Fold_dilution * compartment
- V = 2e-08 / Fold_dilution * compartment
- TFPI = 2.5e-09 / Fold_dilution * compartment
- ATIII = 3.4e-06 / Fold_dilution * compartment